Text mining of the figure suggests these Homo sapiens genes: COPD, MICE, PDK1

Caption: Schematic diagram of WEPT treatment in the COPD model: mainly through down-regulation of the PI3K-Akt signaling pathway to reduce inflammation, and remodeling of gut microbiota homeostasis (technical support by Figdraw)
Paper: Integrative network pharmacology, transcriptomics, and microbiomics elucidate the therapeutic mechanism of Polygala tenuifolia Willd water extract in chronic obstructive pulmonary disease. Yiming An, et al. Front Microbiol. 2025 Nov 25;16(NA). PMC12685879, F9
Pathway figure: Integrative network pharmacology, transcriptomics, and microbiomics elucidate the therapeutic mechanism of Polygala tenuifolia Willd water extract in chronic obstructive pulmonary disease
